Kinase: MAPK1 (mitogen-activated protein kinase 1)
Species: Bos taurus
Database: PhosphoSitePlus kinase-substrate dataset
Notation: residue and position, then seven residues on each side, with modifiable residues in lower case

Substrates (3):
- DDHD1 (DDHD domain containing 1): S730 TIPSPVTsPVLSRRH in DDHD (in vitro, human kinase)
- MBP (myelin basic protein): T97 KNIVtPRtPPPSQGK in Myelin_MBP (in vitro, human kinase); T94 HFFKNIVtPRtPPPS in Myelin_MBP (in vitro, human kinase)
- NOS3 (nitric oxide synthase 3): S116 RKLQTRPsPGPPPAE (in vitro, human kinase); S602 MSGPYNSsPRPEQHK in Flavodoxin_1 (in vitro, human kinase); T46 SRAPAPAtPHAPDHS (in vitro, human kinase); S58 DHSPAPNsPTLTRPP (in vitro, human kinase)
